SEED subsystem: Coenzyme B12 biosynthesis

Cobalamin (CBL), along with chlorophyll, haem, sirohaem and coenzyme F430, constitute a class of the most structurally complex cofactors synthesized by bacteria. The distinctive feature of these cofactors is their tetrapyrrole-derived framework with a centrally chelated metal ion (cobalt, magnesium, iron, or nickel). Methylcobalamin and Ado-CBL, two derivatives of vitamin B12 (cyanocobalamin) with different upper axial ligands, are essential cofactors for several important enzymes which catalyze a variety of transmethylation and rearrangement reactions. Among the most prominent vitamin B12-dependent enzymes in bacteria and archaea are the methionine synthase isozyme MetH from enteric bacteria; the ribonucleotide reductase isozyme NrdJ from deeply rooted eubacteria and archaea; diol dehydratases and ethanolamine ammonia lyase from enteric bacteria involved in anaerobic glycerol, 1,2-propanediol and ethanolamine fermentation; glutamate and methylmalonyl-CoA mutases from clostridia and streptomycetes; and various CBL-dependent methyltransferases from methane-producing archaea (1, 2, 3, 4, 5).

========================

Zhang Y, Rodionov DA, Gelfand MS, Gladyshev VN. Comparative genomic analyses of nickel, cobalt and vitamin B12 utilization. BMC Genomics. 2009 Feb 10;10:78.
PMID: 19208259

Most prokaryotic organisms, as well as animals (including humans) and protists have enzymes that require CBL as cofactor, whereas plants and fungi are thought not to use it. Among the CBL-utilizing organisms, only some bacterial and archaeal species are able to synthesize CBL de novo (6). To our knowledge, there are two distinct routes of the CBL biosynthesis in bacteria (Fig. 1): the well-studied oxygen-dependent (aerobic) pathway studied in Pseudomonas denitrificans and the oxygen-independent (anaerobic) pathway which was partially resolved in Salmonella typhimurium, Bacillus megaterium and Propionibacterium shermanii (7).
The anaerobic and aerobic pathways contain several pathway-specific enzymes. Firstly, the cobalt insertion is performed by the ATP-dependent aerobic cobalt chelatase of P. denitrificans which consists of CobN, CobS, and CobT subunits, and two distinct, ATP-independent, single-subunit cobalt chelatases, CbiK from S. typhimurium and CbiX from B. megaterium, which are associated with the anaerobic pathway (8, 9, 10). Secondly, as the majority of the intermediates of the anaerobic, but not aerobic, pathway have the cobalt ion inserted into the macrocycle, the pathways could use enzymes with different substrate specifities. CobG from P. denitrificans requires molecular oxygen to oxidize precorrin 3A and is specific for the aerobic pathway (11). The respective CR oxidation of anaerobic route is likely mediated via the complexed cobalt ion, which can assume different valence states. In summary, CbiD, CbiG and CbiK are specific to the anaerobic route of S. typhimurium, whereas CobE, CobF, CobG, CobN, CobS, CobT and CobW are unique to the aerobic pathway of P. denitrificans.
Using comparative analysis of genes, operons, and regulatory elements, we describe the cobalamin (vitamin B12) biosynthetic pathway in available prokaryotic genomes. Here we found a highly conserved RNA secondary structure, the regulatory B12-element, which is widely distributed in the upstream regions of cobalamin biosynthetic/transport genes in Eubacteria. In addition, the binding signal (CBL-box) for a hypothetical B12 regulator was identified in some Archaea. Search for B12-elements and CBL-boxes and positional analysis identified a large number of new candidate B12-regulated genes in various prokaryotes. Among new-assigned functions associated with the cobalamin biosynthesis there are several new types of cobalt transporters, ChlI and ChlD subunits of the CobN-dependent cobaltochelatase complex, cobalt reductase BluB, adenosyltransferase PduO, several new proteins linked to the lower ligand assembly pathway, L-threonine kinase PduX, and a large number of other hypothetical proteins. Most missing genes detected within the cobalamin biosynthetic pathways of various bacteria were identified as nonorthologous substitutes. The variable parts of the cobalamin metabolism appear to be the cobalt transport and insertion, the CobG/CbiG- and CobF/CbiD-catalyzed reactions, and the lower ligand synthesis pathway. The most interesting result of analysis of B12-elements is that B12-independent isozymes of the methionine synthase and ribonucleotide reductase are regulated by B12-elements in bacteria that have both B12-dependent and B12-independent isozymes. Moreover, B12 regulons of various bacteria are thought to include enzymes from known B12-dependent or alternative pathways.
CbiZ Adenosylcobinamide amidohydrolase (EC 3.5.1.90)= CobX in Rodionov et al paper 2003
Rodionov DA, Vitreschak AG, Mironov AA, Gelfand MS. (2003)Comparative genomics of the vitamin B12 metabolism and regulation in prokaryotes. J Biol Chem. 278: 41148-59.

Vitreschak AG, Rodionov DA, Mironov AA, Gelfand MS. (2003)Regulation of the vitamin B12 metabolism and transport in bacteria by a conserved RNA structural element. RNA. 9: 1084-97.

Other used references:
1. Banerjee, R. (2001) Biochemistry 40, 6191-6198
2. Daniel, R., Bobik, T.A., and Gottschalk, G. (1999) FEMS Microbiol. Rev. 22, 553-566
3. Jordan, A., Torrents, E., Jeanthon, C., Eliasson, R., Hellman, U., Wernstedt, C., Barbe, J., Gibert, I., and Reichard, P. (1997) Proc. Natl. Acad. Sci. USA 94, 13487-13492
4. O'Toole, G.A., Rondon, M.R., Trzebiatowski, J.R., Suh, S.-J., and Escalante-Semerena, J.C. (1994) Escherichia coli and Salmonella. Cellular and molecular biology, Neidhardt, F.C. (ed.), American Society for Microbiology, Washington, D.C., pp.710-720
5. Sauer, K., and Thauer, R.K. (1999) Eur. J. Biochem. 261, 674-681
6. Martens, J.H., Bargv, H., Warren, M.J., and Jahn, D. (2002) Appl. Microbiol. Biotechnol. 58, 275-285
7. Scott, A.I., and Roessner, C.A. (2002) Biochem. Soc. Trans. 30, 613-620
8. Debussche, L., Couder, M., Thibaut, D., Cameron, B., Crouzet, J., and Blanche, F. (1992) J. Bacteriol. 174, 7445-7451
9. Raux, E., Thermes, C., Heathcote, P., Rambach, A., and Warren, M.J. (1997) J. Bacteriol. 179, 3202-3212
10. Raux, E., Leech, H.K., Beck, R., Schubert, H.L., Santander, P.J., Roessner, C.A., Scott, A.I., Martens, J.H., Dahn, D., Thermes, C., Rambach, A., and Warren, M.J. (2002) Biochem. J. 370, 505-516
11. Debussche, L., Thibaut, D., Cameron, B., Crouzet, J., and Blanche, F. (1993). J. Bacteriol. 175, 7430-7440
12. Smith, R.L., Banks, J.L., Snavely, M.D., and Maguire, M.E. (1993) J. Biol. Chem. 268, 14071-14080
13. Komeda, H., Kobayashi, M., and Shimizu, S. (1997) Proc. Natl. Acad. Sci. USA 94, 36-41
14. Roth, J.R., Lawrence, J.G., Rubenfield, M., Kieffer-Higgins, S., and Church, G.M. (1993) J. Bacteriol. 175, 3303-3316
15. Cadieux, N., Bradbeer, C., Reeger-Schneider, E., Koster, W., Mohanty, A.K., Wiener, M.C., and Kadner, R.J. (2002) J. Bacteriol. 184, 706-717




ScenarioInput CompoundsOutput CompoundsPaint on MapStatus in 240292.3



Porphyrin and chlorophyll metabolism (link to KEGG)Reactions not in Maps 
ReactionReactantsProductsIn ScenariosIn Organism

Literature:
Comparative genomic analyses of nickel, cobalt and vitamin B12 utilization. Zhang Y BMC genomics 2009 Feb 10, PMID 19208259